Organism: Homo sapiens

Steps:

(1) L-serine + tetrahydrofolate ↔ glycine + 5,10-methylenetetrahydrofolate + H2O
Reaction: tetrahydrofolate + ser → gly + H2O + 5,10-methylenetetrahydrofolate
Takes place in: cytosol
Catalyst: SHMT (SHMT1) | SHMT (SHMT2) [mitochondrion] (EC 2.1.2.1)
Where:
  gly = glycine
PMID: 8999870

Genes (2): SHMT1, SHMT2

Pathway: glycine biosynthesis I
HumanCyc (Pathway Commons 12) GLYSYN-PWY